Diagram of hypothetical midgut alkalinization (see  Discussion)
Alkalinization by chloride/bicarbonate pathway in larval  mosquito midgut. Dmitri Y. Boudko, et al. Proc Natl Acad Sci U S A. 2001 Dec 18;98(26):15354-15359. PMC65033, F6

Diagram of hypothetical midgut alkalinization (see Discussion). The deduced locations of the membrane-energizing H+ V-ATPase, the proton- and bicarbonate-supplying CA, and the putative voltage-driven Cl−/HCO anion exchanger are shown. The most effective inhibitors of the pathway are bafilomycin A (BAF), methazolamide (MZ), and DIDS. GP, glycolytic pathway; CAC, citric acid cycle.
